Targeted inhibition of BRAF kinase: opportunities and challenges for therapeutics in melanoma
Targeted inhibition of BRAF kinase: opportunities and challenges for therapeutics in melanoma. Rolando Pérez-Lorenzo, et al. Biosci Rep. ;32(1):10.1042/BSR20110068. PMC3837566, Figure 2

BRAF-specific inhibitors block the RAS-RAF-MEK-ERK signaling pathway in BRAFV600E mutant cells. However, tumor cells acquire resistance to this therapy during the course of treatment. Several mechanisms that involve reactivation of ERK signaling through amplification or mutation of proteins in the RAS-RAF-MEK-ERK pathway (i.e. NRAS, BRAF, CRAF and COT1) have been recently described for the development of acquired resistance. In addition, hyper-activation of the PI3K-Akt signaling pathway (i.e. through upregulation of IGF-1R or PDGFRβ) can also be involved in resistance by promoting survival or proliferation. BRAFV600E suppresses the LKB1 tumor suppressor and AMPK through the BRAF-MEK-ERK signaling cascade, and this regulation is critical for melanoma cell proliferation.
